Pathway figure: Different Immunoregulation Roles of Activin A Compared With TGFB
Paper: Different Immunoregulation Roles of Activin A Compared With TGF-β. Fanglin Li, et al. Front Immunol. 2022;13:921366. PMC9237220, F1
Automatic matches of the figure's words to Homo sapiens gene names (unchecked): SMAD2, SMAD3, SMAD4, PAX6, MTOR
Automatic matches of the figure's words to Mus musculus gene names (unchecked): Smad2, Smad3, Smad4, Mtor

Caption: Activin A signaling pathway. A simplified illustration of the canonical and non-canonical signaling pathways of activin A. All the pathways are initiated by the formation of the activin A-heteropolymer receptor complex. The canonical pathway is Smad-dependent, while the non-canonical pathway can be mediated by ERK1/2, p38, Wnt, or PI3K. Endogenous ligand follistatin and activin family member inhibin can both bind to activin A directly to avoid the formation of activin A-heteropolymer receptors complex. Inhibin can also compete for the type II receptor. Antibodies targeting ALK4 are able to suppress downstream pathways as well. Created with BioRender.com.
